# urease accessory protein (ureD, PA4864)

Organism: Pseudomonas aeruginosa PAO1
Location: Cytoplasmic
General function: metabolic process, nitrogen compound metabolic process
Specific function: nickel cation binding